Vitamin B12 import system permease protein BtuC (btuC, ECDH10B_1847, UniProt B1XG18)

Organism: Escherichia coli K-12 MG1655
Location: Cell inner membrane; Multi-pass membrane protein
General function: Involved in cobalamin transport
Specific function: Part of the ABC transporter complex BtuCDF involved in vitamin B12 import. Involved in the translocation of the substrate across the membrane

Pathways
adenosylcobalamin salvage from cobinamide (PW001884)

Reactions
Cobinamide + Adenosine triphosphate + Water => Adenosine diphosphate + Phosphate + Hydrogen ion + Cobinamide + ADP
Cyanocobalamin + Adenosine triphosphate + Water => Adenosine diphosphate + Phosphate + Hydrogen ion + Cyanocobalamin + ADP

Metabolites
Adenosine triphosphate; ADP; Cobinamide; Cyanocobalamin; Hydrogen ion; Phosphate; Water

Gene Ontology
Component: cell part; membrane
Function: transporter activity
Process: establishment of localization; transport

References
PMID 18245285